LH receptor
Class: G protein-coupled receptor
Family: Glycoprotein hormone receptors
Genes: human LHCGR; mouse Lhcgr; rat Lhcgr

Ligands:
- Endogenous: LH [CGA|LHB] (agonist, full agonist, selective; pIC50 9.9-10.9; human; PMID 12727981, 1922095)
- Endogenous: hCG [CGA|CGB3] (agonist, full agonist, selective; pKd 9.9-11.8; human; PMID 12727981, 1922095)
- [125I]LH (agonist, full agonist; human)
- [125I]chorionic gonadotropin (human) (agonist, full agonist; human)

Rank order of potency: LH, hCG (Human)
Rank order of potency: LH, hCG (Mouse)
Rank order of potency: LH, hCG (Rat)